Pathway: glyoxylate cycle
Organism: Mycobacterium sp. (strain JLS)

Class: Carbohydrate metabolism

Sub-pathway: (S)-malate from isocitrate
Step 2 of 2: Malate synthase G, gene glcB (Mjls_2844), UniProt A3Q0E7, EC 2.3.3.9
  glyoxylate + acetyl-CoA + H2O = (S)-malate + CoA + H(+) [RHEA:18181]
  Cofactors: Mg(2+)
  Location: Cytoplasm
  Function: Involved in the glycolate utilization. Catalyzes the condensation and subsequent hydrolysis of acetyl-coenzyme A (acetyl-CoA) and glyoxylate to form malate and CoA.
  Evidence for the pathway: by sequence model
